Pathway figure: Diagram of SCCA1/2 (SerpinB3/B4) as critical mediators in Ras-driven cancers
Paper: SerpinB3/B4: Mediators of Ras-driven inflammation and oncogenesis. Joseph M Catanzaro, et al. Cell Cycle. 2014;13(20):3155-3156. PMC4613179, F1
Text mining of the figure suggests these Homo sapiens genes: HRAS, MAPK9, MAPK14, MAPK1, KRAS, MAPK11, MAPK8, SERPINB3, MAPK10, MAPK3, NRAS, MAPK12, SERPINB4, MAPK13, NFKB1

Caption: Diagram of SCCA1/2 (SerpinB3/B4) as critical mediators in Ras-driven cancers. Mutant Ras induces SCCA SerpinB3/B4 expression via the MAPK/ERK/PEA3 pathway. SCCA induces UPR and subsequent activation of NF-κB and the production of inflammatory cytokines such as IL-6. This leads to cytokine autocrine signaling as well as inflammatory conditions that promotes EMT and oncogenesis.
